Decreased fertility, Reduced number of oocytes ovulated
Key event 972, AOP-Wiki

Level of organisation: Individual
Component: process egg quantity (VT:1000294), action decreased

Part of:
- Aromatase Inhibition leading to Ovulation Inhibition and Decreased Fertility in Female Rats (AOP 153, as adverse outcome)